Reaction: (3S)-3-hydroxybutanoyl-CoA (MNXM1105912) + 4 H(+) (MNXM1) = but-2-enoyl-CoA (MNXM1363935) + H2O (WATER)
Mass and charge balanced.

The same reaction in each source database:
- SABIO-RK: (S)-3-Hydroxybutanoyl-CoA = H2O + Crotonoyl-CoA

Names: 3-hydroxypropionyl-CoA dehydratase; enoyl-CoA hydratase
EC numbers: 4.2.1.116 (3-hydroxypropionyl-CoA dehydratase); 4.2.1.17 (enoyl-CoA hydratase)
Source identifiers: SABIO-RK 2876
MetaNetX MNXR198711
